A compound

Properties:
Formula: C10H17NO6
Exact mass: 247.1056
Mol weight: 247.24

Classification:
Natural toxins > Fungal toxins > Mushroom toxins > Others

This compound is Valinopine.
KEGG compound C19976

Cross-references:
PubChem: 135626442
ChEBI: 168005
